RPSAP28 (Homo sapiens): relations recorded in Comparative Toxicogenomics Database

RPSAP28 is affected by 17beta-estradiol [PMID 20823114]; 5-azacytidine [PMID 20823114]; bucladesine [PMID 20823114]; medroxyprogesterone acetate [PMID 20823114].